Pathway figure: Sulfide-producing pathways
Paper: Cysteine Catabolism and Cysteine Desulfhydrase (CdsH/STM0458) in Salmonella enterica Serovar Typhimurium. Tamiko Oguri, et al. J Bacteriol. 2012 Aug;194(16):4366-4376. PMC3416216, F7

Caption: Sulfide-producing pathways. There are several sulfide-generating pathways and enzymes. The assimilatory reduction of sulfite generates sulfide for cysteine synthesis. The dissimilatory pathway of sulfite reduction uses sulfite as an electron acceptor for anaerobic respiration. CdsH is a cysteine catabolic enzyme that is controlled by YbaO. YbaO also controls a second enzyme, indicated by “?,” which will be the topic of another communication. The Sbp protein is the sulfate-binding protein that transports sulfate into the cell. In addition to these enzymes, the cysteine desulfurases and CysK and CysM proteins might provide background sulfide as side reactions.
